MNXR188653: Phosphatidylglycerol synthase (C19:0)

Reaction: CMP (MNXM1103302) + Phosphatidylglycerophosphate (dituberculostearoyl, C19:0) (MNXM92563) = Cdp diacylglycerol (C19:0, C19:0) (MNXM4506) + sn-glycerol 3-phosphate (MNXM66)
Not balanced or not checked.

The same reaction in each source database:
- BiGG PGSA190: CMP C9H12N3O8P + H+ + Phosphatidylglycerophosphate (dituberculostearoyl, C19:0) = Glycerol 3-phosphate + Cdp diacylglycerol (C19:0, C19:0)
- ModelSEED rxn10704 (Phosphatidylglycerol synthase (C19:0); PGSA190): Glycerol-3-phosphate + cdp diacylglycerol (C19:0, C19:0) = CMP + Phosphatidylglycerophosphate (dituberculostearoyl, C19:0)
